EC 1.7.1.10: hydroxylamine reductase (NADH)

Other names: ammonium dehydrogenase; hydroxylamine reductase; NADH:hydroxylamine oxidoreductase; NADH-hydroxylamine reductase; N-hydroxy amine reductase
Class: Oxidoreductases (EC 1.-.-.-) > Acting on other nitrogenous compounds as donors (EC 1.7.-.-) > With NAD(+) or NADP(+) as acceptor (EC 1.7.1.-)
Reaction catalysed:
- NH4(+) + NAD(+) + H2O = hydroxylamine + NADH + 2 H(+)
Rhea reactions: NH4(+) + NAD(+) + H2O = hydroxylamine + NADH + 2 H(+) (RHEA:20581)
Comments:
- Also acts on some hydroxamates.
- Formerly EC 1.6.6.11.
